Organism: Aliivibrio fischeri (strain ATCC 700601 / ES114) (Vibrio fischeri)

Sub-pathway: L-seryl-tRNA(Sec) from L-serine and tRNA(Sec)
Step 1 of 1: Serine--tRNA ligase, gene serS (VF_0908), UniProt Q5E6E3, EC 6.1.1.11
  tRNA(Ser) + L-serine + ATP = L-seryl-tRNA(Ser) + AMP + diphosphate + H(+) [RHEA:12292]
  tRNA(Sec) + L-serine + ATP = L-seryl-tRNA(Sec) + AMP + diphosphate + H(+) [RHEA:42580]
  Location: Cytoplasm
  Function: Catalyzes the attachment of serine to tRNA(Ser). Is also able to aminoacylate tRNA(Sec) with serine, to form the misacylated tRNA L-seryl-tRNA(Sec), which will be further converted into selenocysteinyl-tRNA(Sec).
  Evidence for the pathway: by sequence model

Pathway: selenocysteinyl-tRNA(Sec) biosynthesis (aminoacyl-trna biosynthesis) in Aliivibrio fischeri (strain ATCC 700601 / ES114) (Vibrio fischeri).
